Zp3r (MGI:MGI:104965)
Organism: Mus musculus
Type: Gene Ontology causal activity model

Annotated activities:
- Zp3r acts causally upstream of or within single fertilization [direct assay: PMID 9890753]
- Zp3r acts causally upstream of or within binding of sperm to zona pellucida [direct assay: PMID 21880732]
- Zp3r has protein binding; input Zp3 [physical interaction: PMID 7604284]
Other statements:
- Zp3r (located in acrosomal matrix (part of sperm)) [direct assay: PMID 11784086]
- Zp3r (located in acrosomal vesicle (part of sperm)) [direct assay: PMID 21640725]
- Zp3r (located in acrosomal vesicle) [direct assay: PMID 23976951]
- Zp3r (located in acrosomal vesicle) [direct assay: PMID 25605614]
- Zp3r (located in cell body (part of sperm)) [direct assay: PMID 21880732]
- Zp3r (part of zona pellucida receptor complex) [direct assay: PMID 21880732]